Biosynthesis of δ-6 protoilludene in Omphalotus olearius VT 653.13

Organism: Omphalotus olearius VT 653.13 (NCBI taxon 1128401)
Biosynthetic class: terpene
Locus: JH814846.1, positions 107497-120433. Evidence linking the locus to the compound: Heterologous expression; Enzymatic assays; Gene expression correlated with compound production
Annotation: completeness unknown, quality questionable, entry retired (Missing gene annotations).

Compounds
δ-6 protoilludene: SMILES CC1=C2CC[C@@]2([C@H]3CC(C[C@H]3C1)(C)C)C; database ids npatlas:NPA003496

References: PMID 22726691, doi:10.1016/j.chembiol.2012.05.012